ArcA regulon (part 2 of 3)
Escherichia coli K-12 MG1655, RegulonDB 14.5

ArcA is a dual transcriptional regulator for Anoxic redox control . It acts primarily as a negative transcriptional regulator under anaerobic conditions. ArcA represses operons involved in respiratory metabolism, including those that encode products such as the tricarboxylic acid cycle enzymes, enzymes of the glyoxylate shunt, and enzymes of the pathway for fatty acid degradation . In addition, ArcA acts as a repressor for rpoS transcription . ArcA also activates a few operons encoding proteins involved in fermentative metabolism . It has been identified as global repressor of carbon oxidation pathways . Microarray analyses have identified a large number of genes affected by ArcA and have revealed that the Arc system and the FNR regulatory network overlap to a much greater extent than previously estimated .

Encoded by: arcA
Also called: CpxC; Dye; FexA; Msp; Seg; SfrA; ArcA; dye resistance protein; ArcA response regulator
Active forms: DNA-binding transcriptional dual regulator ArcA-phosphorylated
Regulator type: transcription factor
Targets: 238 genes (72 activated, 154 repressed, 12 both)
Sequences: binding site in capitals, flanks in lower case

Regulated transcription units and genes:
- pntA: pntA, pyridine nucleotide transhydrogenase subunit α
    activator when phosphorylated, site ggctgaatcgTTAATATTTTGCGAGttcacgccga at -183.0 from the first gene; strong evidence (automated inference based on sequence pattern discovery; high-throughput chip-chip evidence; high-throughput expression microarray evidence). PMID 24699140
    activator when phosphorylated, site attgtataagTTAATTTAATGTTAAgtagtgattc at -306.0 from the first gene; strong evidence (automated inference based on sequence pattern discovery; high-throughput chip-chip evidence; high-throughput expression microarray evidence). PMID 24699140
- potF: potF, putrescine ABC transporter periplasmic binding protein
    repressor when phosphorylated, site gcaaatatgcATAAAAATTTGTTAAataccgtttt at -209.0 from the first gene; strong evidence (automated inference based on sequence pattern discovery; high-throughput chip-chip evidence; high-throughput expression microarray evidence). PMID 24699140
    repressor when phosphorylated, site tctgctgtttTTAACCTTTTCTTAAagattatttc at -279.0 from the first gene; strong evidence (automated inference based on sequence pattern discovery; high-throughput chip-chip evidence; high-throughput expression microarray evidence). PMID 24699140
- putA: putA, fused DNA-binding transcriptional repressor / proline dehydrogenase / 1-pyrroline-5-carboxylate dehydrogenase PutA
    repressor when phosphorylated, site caatcgatttAACACACCATTTACAttaaatttta at -279.0 from the first gene; strong evidence (automated inference based on sequence pattern discovery; high-throughput chip-chip evidence; high-throughput expression microarray evidence). PMID 24699140
- putP: putP, proline:Na+ symporter
    repressor when phosphorylated, site taaaatttaaTGTAAATGGTGTGTTaaatcgattg at -144.0 from the first gene; strong evidence (automated inference based on sequence pattern discovery; high-throughput chip-chip evidence; high-throughput expression microarray evidence). PMID 24699140
- puuA: puuA, glutamate-putrescine ligase
    repressor when phosphorylated, site cattatatttTACGCTTTGATAACGagcggaaaac at -37.0 from the first gene; strong evidence (automated inference based on sequence pattern discovery; high-throughput chip-chip evidence; high-throughput expression microarray evidence; high-throughput genomic selex-chip evidence). PMID 24699140, 30225374
- puuD: puuD, γ-glutamyl-γ-aminobutyrate hydrolase
    repressor when phosphorylated, site gttttccgctCGTTATCAAAGCGTAaaatataatg at -175.0 from the first gene; strong evidence (automated inference based on sequence pattern discovery; high-throughput chip-chip evidence; high-throughput expression microarray evidence; high-throughput genomic selex-chip evidence). PMID 24699140, 30225374
- rho: rho, transcription termination factor Rho
    activator when phosphorylated, site gtgagtcatgCTAACTTAGTGTTGActtcgtatta at -261.0 from the first gene; strong evidence (automated inference based on sequence pattern discovery; high-throughput chip-chip evidence; high-throughput expression microarray evidence). PMID 24699140
- rstA: rstA, DNA-binding transcriptional regulator RstA
    activator when phosphorylated, site tctttttaccTTAACACTTCCATAAcaagtcatca at -112.0 from the first gene; strong evidence (automated inference based on sequence pattern discovery; high-throughput chip-chip evidence; high-throughput expression microarray evidence). PMID 24699140
    activator when phosphorylated, site gcagctttatCCAGCATATAATCAAcacccatgcg at -442.0 from the first gene; strong evidence (automated inference based on sequence pattern discovery; high-throughput chip-chip evidence; high-throughput expression microarray evidence). PMID 24699140
- sstT: sstT, serine/threonine:Na+ symporter
    activator when phosphorylated, site tttatttttaTGTCAAAGAAATGTAaccattaagt at -174.0 from the first gene; strong evidence (automated inference based on sequence pattern discovery; high-throughput chip-chip evidence; high-throughput expression microarray evidence; high-throughput genomic selex-chip evidence). PMID 24699140, 30225374
    activator when phosphorylated, site tactcgacctTGCAAACACTTTGTTacatcctgaa at -75.0 from the first gene; strong evidence (automated inference based on sequence pattern discovery; high-throughput chip-chip evidence; high-throughput expression microarray evidence). PMID 24699140
- sthA: sthA, soluble pyridine nucleotide transhydrogenase
    repressor when phosphorylated, site taccattctgTTGCTTTTATGTATAagaacaggta at -27.0 from the first gene; strong evidence (automated inference based on sequence pattern discovery; high-throughput chip-chip evidence; high-throughput expression microarray evidence; high-throughput genomic selex-chip evidence). PMID 24699140, 30225374
    repressor when phosphorylated, site cgataaaatgTTACCATTCTGTTGCttttatgtat at -38.0 from the first gene; strong evidence (automated inference based on sequence pattern discovery; high-throughput chip-chip evidence; high-throughput expression microarray evidence; high-throughput genomic selex-chip evidence). PMID 24699140, 30225374
    repressor when phosphorylated, site gttatcgagcGTTATCAAAATGTTGgcggcggttg at 116.0 from the first gene; strong evidence (automated inference based on sequence pattern discovery; high-throughput chip-chip evidence; high-throughput expression microarray evidence). PMID 24699140
- thiC: thiC, phosphomethylpyrimidine synthase
    repressor when phosphorylated, site ctgcgctgttAACGCGTAATTTACAttcaatgccc at -212.0 from the first gene; strong evidence (automated inference based on sequence pattern discovery; high-throughput chip-chip evidence; high-throughput expression microarray evidence). PMID 24699140
- thrA: thrA, fused aspartate kinase/homoserine dehydrogenase 1
    repressor when phosphorylated, site gccgtgagtaAATTAAAATTTTATTgacttaggtc at -232.0 from the first gene; strong evidence (automated inference based on sequence pattern discovery; high-throughput chip-chip evidence; high-throughput expression microarray evidence). PMID 24699140
- tpx: tpx, lipid hydroperoxide peroxidase
    repressor when phosphorylated, site gtgtgacgttAACTATATGTAAACAggaaagataa at -20.0 from the first gene; strong evidence (automated inference based on sequence pattern discovery; high-throughput chip-chip evidence; high-throughput expression microarray evidence). PMID 24699140
- xthA: xthA, exodeoxyribonuclease III
    repressor when phosphorylated, site gttatttataTGTTAATAATAAGTAatgtttgcgc at -404.0 from the first gene; strong evidence (automated inference based on sequence pattern discovery; high-throughput chip-chip evidence; high-throughput expression microarray evidence; high-throughput genomic selex-chip evidence). PMID 24699140, 30225374
    repressor when phosphorylated, site gtaaataattCGTTATTTATATGTTaataataagt at -415.0 from the first gene; strong evidence (automated inference based on sequence pattern discovery; high-throughput chip-chip evidence; high-throughput expression microarray evidence; high-throughput genomic selex-chip evidence). PMID 24699140, 30225374
    repressor when phosphorylated, site cgacctctacAGTAAATAATTCGTTatttatatgt at -426.0 from the first gene; strong evidence (automated inference based on sequence pattern discovery; high-throughput chip-chip evidence; high-throughput expression microarray evidence; high-throughput genomic selex-chip evidence). PMID 24699140, 30225374
- ybfA: ybfA, DUF2517 domain-containing protein YbfA
    activator when phosphorylated, site tagtattaatTTAACTTTTGTGTAActtaattaca at -166.0 from the first gene; strong evidence (automated inference based on sequence pattern discovery; high-throughput chip-chip evidence; high-throughput expression microarray evidence; high-throughput genomic selex-chip evidence). PMID 24699140, 30225374
    activator when phosphorylated, site aaaagccatgATTTAACTAATGTTTagtattaatt at -190.0 from the first gene; strong evidence (automated inference based on sequence pattern discovery; high-throughput chip-chip evidence; high-throughput expression microarray evidence; high-throughput genomic selex-chip evidence). PMID 24699140, 30225374
    activator when phosphorylated, site gcgggcggggTGTAAAAAAAGTATAaaaatggcaa at -223.0 from the first gene; strong evidence (automated inference based on sequence pattern discovery; high-throughput chip-chip evidence; high-throughput expression microarray evidence). PMID 24699140
- ybiU: ybiU, DUF1479 domain-containing protein YbiU
    repressor when phosphorylated, site aacttgcattAACTTATTTATAACTtatattgtca at -64.0 from the first gene; strong evidence (automated inference based on sequence pattern discovery; high-throughput chip-chip evidence; high-throughput expression microarray evidence). PMID 24699140
- ydgC: ydgC, GlpM family protein
    repressor when phosphorylated, site tgatgacttgTTATGGAAGTGTTAAggtaaaaaga at -17.0 from the first gene; strong evidence (automated inference based on sequence pattern discovery; high-throughput chip-chip evidence; high-throughput expression microarray evidence). PMID 24699140
    repressor when phosphorylated, site cgcatgggtgTTGATTATATGCTGGataaagctgc at 313.0 from the first gene; strong evidence (automated inference based on sequence pattern discovery; high-throughput chip-chip evidence; high-throughput expression microarray evidence). PMID 24699140
- yeiQ: yeiQ, putative oxidoreductase YeiQ
    repressor when phosphorylated, site gttaattaatCGTTACTAAGACGTGactcctatga at -14.0 from the first gene; strong evidence (automated inference based on sequence pattern discovery; high-throughput chip-chip evidence; high-throughput expression microarray evidence). PMID 24699140
    repressor when phosphorylated, site acactgtcgtTGTTAATTAATCGTTactaagacgt at -25.0 from the first gene; strong evidence (automated inference based on sequence pattern discovery; high-throughput chip-chip evidence; high-throughput expression microarray evidence). PMID 24699140
- yejG: yejG, protein YejG
    repressor when phosphorylated, site ccgatatatgTTTATTTTATGTAAAatcaatttat at -245.0 from the first gene; strong evidence (automated inference based on sequence pattern discovery; high-throughput chip-chip evidence; high-throughput expression microarray evidence). PMID 24699140
    repressor when phosphorylated, site aaaattgatgTAAACAAATTGTGAAgtgaatgtgc at -33.0 from the first gene; strong evidence (automated inference based on sequence pattern discovery; high-throughput chip-chip evidence; high-throughput expression microarray evidence; high-throughput dna affinity purification (dap) sequencing; high-throughput genomic selex-chip evidence). PMID 24699140, 34824476, 30225374
    repressor when phosphorylated, site agacggattgTTGATGATGTGTTAAaattgatgta at -56.0 from the first gene; strong evidence (automated inference based on sequence pattern discovery; high-throughput chip-chip evidence; high-throughput expression microarray evidence; high-throughput dna affinity purification (dap) sequencing; high-throughput genomic selex-chip evidence). PMID 24699140, 34824476, 30225374
- yieE: yieE, putative phosphopantetheinyl transferase
    repressor when phosphorylated, site cacaataaaaTGTAAAAAAGTTGTAataagcttgt at -111.0 from the first gene; strong evidence (automated inference based on sequence pattern discovery; high-throughput chip-chip evidence; high-throughput expression microarray evidence). PMID 24699140
- yigI: yigI, acyl-CoA thioesterase YigI
    repressor when phosphorylated, site tgttctccgtAACGAATTATTGATAaggtgaatat at -141.0 from the first gene; strong evidence (automated inference based on sequence pattern discovery; high-throughput chip-chip evidence; high-throughput expression microarray evidence). PMID 24699140
    repressor when phosphorylated, site gcataaaatcAACATTTCATTAACCaatgaagtgt at -27.0 from the first gene; strong evidence (automated inference based on sequence pattern discovery; high-throughput chip-chip evidence; high-throughput expression microarray evidence; high-throughput genomic selex-chip evidence). PMID 24699140, 30225374
- yjiR: yjiR, fused putative DNA-binding transcriptional regulator/putative aminotransferase YjiR
    repressor when phosphorylated, site attcaaatatTACTTTTATTTAACAtacagacagg at -99.0 from the first gene; strong evidence (automated inference based on sequence pattern discovery; high-throughput chip-chip evidence; high-throughput expression microarray evidence). PMID 24699140
- pqqU: pqqU, pyrroloquinoline quinone outer membrane transporter
    repressor when phosphorylated, site tccataaattTACAATTTCATTACCatgacggcgt at -45.0 from the first gene; strong evidence (automated inference based on sequence pattern discovery; high-throughput chip-chip evidence; high-throughput expression microarray evidence). PMID 24699140
    repressor when phosphorylated, site ctacaattttCTCAATTACTTAACGtattgtgccg at -88.0 from the first gene; strong evidence (automated inference based on sequence pattern discovery; high-throughput chip-chip evidence; high-throughput expression microarray evidence). PMID 24699140
- yncE: yncE, PQQ-like domain-containing protein YncE
    repressor when phosphorylated, site cggcacaataCGTTAAGTAATTGAGaaaattgtag at -154.0 from the first gene; strong evidence (automated inference based on sequence pattern discovery; high-throughput chip-chip evidence; high-throughput expression microarray evidence). PMID 24699140
    repressor when phosphorylated, site acgccgtcatGGTAATGAAATTGTAaatttatgga at -197.0 from the first gene; strong evidence (automated inference based on sequence pattern discovery; high-throughput chip-chip evidence; high-throughput expression microarray evidence). PMID 24699140
- pyrS: pyrS, sensor histidine kinase PyrS
    activator when phosphorylated, site taacataataATTTCAATAAATTTActaaccagaa at -163.0 from the first gene; strong evidence (automated inference based on sequence pattern discovery; high-throughput chip-chip evidence; high-throughput expression microarray evidence). PMID 24699140
    activator when phosphorylated, site agaaaattacCACTCATTTTATTAAcataataatt at -185.0 from the first gene; strong evidence (automated inference based on sequence pattern discovery; high-throughput chip-chip evidence; high-throughput expression microarray evidence). PMID 24699140
    activator when phosphorylated, site tttatctgcgCTAACAAGAAAATTAccactcattt at -201.0 from the first gene; strong evidence (automated inference based on sequence pattern discovery; high-throughput chip-chip evidence; high-throughput expression microarray evidence). PMID 24699140
- igaA: igaA, inner membrane protein involved in phosphorelay system
    activator when phosphorylated, site attgcatgttATTTACATTTATGTAacttaataaa at -237.0 from the first gene; strong evidence (automated inference based on sequence pattern discovery; high-throughput chip-chip evidence; high-throughput expression microarray evidence). PMID 24699140
    activator when phosphorylated, site ggcaatgtgaATTGCATGTTATTTAcatttatgta at -247.0 from the first gene; strong evidence (automated inference based on sequence pattern discovery; high-throughput chip-chip evidence; high-throughput expression microarray evidence). PMID 24699140
- hyaABCDEF (promoter hyaAp2, sigma38): hyaA, hydrogenase 1 small subunit; hyaB, hydrogenase 1 large subunit; hyaC, hydrogenase 1 cytochrome b subunit; hyaD, putative hydrogenase 1 maturation protease HyaD; hyaE, putative HyaA chaperone; hyaF, protein HyaF
    activator when phosphorylated, site gtgcaaaagtTTCACTACGCTTTATTAACAATactttctggc at -7.5 from the transcription start; strong evidence (a person inferred or reviewed a computer inference of sequence function based on similarity to a consensus sequence.; binding of purified proteins; gene expression analysis). PMID 23065979
    activator when phosphorylated, site aaaaataggtCCATTTTTATCGCTAaaagataaat at -67.0 from the transcription start; weak evidence (a person inferred or reviewed a computer inference of sequence function based on similarity to a consensus sequence.; gene expression analysis). PMID 10537212, 8071220
- aceEF (promoter aceEp2, sigma38): aceE, pyruvate dehydrogenase E1 component; aceF, pyruvate dehydrogenase E2 subunit
    repressor when phosphorylated; weak evidence (gene expression analysis). PMID 15988767
- appCBA-yccB (promoter appCp2, sigma38): appC, cytochrome bd-II subunit 1; appB, cytochrome bd-II subunit 2; appX, cytochrome bd-II accessory subunit AppX; appA, periplasmic phosphoanhydride phosphatase/multiple inositol-polyphosphate phosphatase
    activator when phosphorylated; weak evidence (gene expression analysis). PMID 8626281
- gadAX (promoter gadAp2, sigma38): gadA, glutamate decarboxylase A; gadX, DNA-binding transcriptional dual regulator GadX
    activator when phosphorylated; weak evidence (automated inference based on similarity to consensus sequences; gene expression analysis). PMID 15699038
- fadBA (promoter fadBp, sigma70): fadB, multifunctional fatty acid oxidation complex subunit alpha; fadA, 3-ketoacyl-CoA thiolase
    repressor when phosphorylated, site aatcttttgtTTGCATATTTTTAACacaaaataca at -29.0 from the transcription start; confirmed evidence (automated inference based on similarity to consensus sequences; binding of purified proteins; gene expression analysis; high-throughput genomic selex-chip evidence). PMID 14711822, 16849788, 30225374, 1957353
- fadL (promoter fadLp, sigma38): fadL, long-chain fatty acid outer membrane channel / bacteriophage T2 receptor
    repressor when phosphorylated, site aaaaagatagAAACATACTTGCAACattccagctg at -38.0 from the transcription start; strong evidence (automated inference based on similarity to consensus sequences; binding of purified proteins). PMID 16849788
- fnr (promoter fnrp, sigma70): fnr, DNA-binding transcriptional dual regulator FNR
    repressor when phosphorylated; weak evidence (gene expression analysis). PMID 15988767
- glpABC (promoter glpAp, sigma70): glpA, anaerobic glycerol-3-phosphate dehydrogenase subunit A; glpB, anaerobic glycerol-3-phosphate dehydrogenase subunit B; glpC, anaerobic glycerol-3-phosphate dehydrogenase subunit C
    repressor when phosphorylated; weak evidence (gene expression analysis). PMID 2403539
- aceBAK (promoter aceBp, sigma70): aceB, malate synthase A; aceA, isocitrate lyase; aceK, isocitrate dehydrogenase kinase/phosphatase
    repressor when phosphorylated; weak evidence (reaction blocked in mutant). PMID 2964639
- acnA (promoter acnAp2, sigma70): acnA, aconitate hydratase 1
    repressor when phosphorylated, site aatttgggttGTTATCAAATCGTTAcgcgatgttt at -34.0 from the transcription start; weak evidence (a person inferred or reviewed a computer inference of sequence function based on similarity to a consensus sequence.; gene expression analysis). PMID 9421904
- acnB (promoter acnBp1, sigma70): acnB, AcnB
    repressor when phosphorylated, site gaggcggtagTTTAAATTTTGACTAatcttgggat at -170.0 from the transcription start; weak evidence (a person inferred or reviewed a computer inference of sequence function based on similarity to a consensus sequence.; gene expression analysis). PMID 9421904
    repressor when phosphorylated, site cttgggattcGTTGAGAAAGGTGATtatcaccatg at -143.0 from the transcription start; weak evidence (a person inferred or reviewed a computer inference of sequence function based on similarity to a consensus sequence.; gene expression analysis). PMID 9421904
    repressor when phosphorylated, site ggattcgttgAGAAAGGTGATTATCaccatgcgaa at -139.0 from the transcription start; weak evidence (a person inferred or reviewed a computer inference of sequence function based on similarity to a consensus sequence.; gene expression analysis). PMID 9421904
    repressor when phosphorylated, site ccatgcgaatTAACGAAGTTTTTACggagggaaac at -113.0 from the transcription start; weak evidence (a person inferred or reviewed a computer inference of sequence function based on similarity to a consensus sequence.; gene expression analysis). PMID 9421904
    repressor when phosphorylated, site ttatcaccatGCGAATTAACGAAGTttttacggag at -119.0 from the transcription start; strong evidence (automated inference based on sequence pattern discovery; high-throughput chip-chip evidence; a person inferred or reviewed a computer inference of sequence function based on similarity to a consensus sequence.; high-throughput expression microarray evidence; gene expression analysis). PMID 24699140, 9421904
    repressor when phosphorylated, site gattcagccaCTTTTTTATGTTGCTtttttgtaaa at -57.0 from the transcription start; weak evidence (a person inferred or reviewed a computer inference of sequence function based on similarity to a consensus sequence.; gene expression analysis). PMID 9421904
    repressor when phosphorylated, site acttttttatGTTGCTTTTTTGTAAacagattaac at -48.0 from the transcription start; strong evidence (automated inference based on sequence pattern discovery; high-throughput chip-chip evidence; a person inferred or reviewed a computer inference of sequence function based on similarity to a consensus sequence.; high-throughput expression microarray evidence; gene expression analysis). PMID 24699140, 9421904
- gadAX (promoter gadAp, sigma70): gadA, glutamate decarboxylase A; gadX, DNA-binding transcriptional dual regulator GadX
    activator when phosphorylated; weak evidence (automated inference based on similarity to consensus sequences; gene expression analysis). PMID 15699038
- xylR (promoter xylRp): xylR, DNA-binding transcriptional dual regulator XylR
    activator when phosphorylated; weak evidence (automated inference based on similarity to consensus sequences; gene expression analysis). PMID 15699038
- cydAB (promoter cydAp2, sigma70): cydA, cytochrome bd-I subunit 1; cydB, cytochrome bd-I subunit 2
    activator when phosphorylated, site cggtaatttaGCTATAAATTGATCAccgtcgaaaa at -77.5 from the transcription start; strong evidence (a person inferred or reviewed a computer inference of sequence function based on similarity to a consensus sequence.; binding of purified proteins; gene expression analysis). PMID 16140031, 16980446, 33318202, 8892825
- hybOABCDEFG (promoter hybOp1, sigma70): hybO, hydrogenase 2 small subunit; hybA, hydrogenase 2 [Fe-S] protein; hybB, hydrogenase 2 membrane subunit; hybC, hydrogenase 2 large subunit; hybD, hydrogenase 2 maturation protease; hybE, hydrogenase 2-specific chaperone; hybF, hydrogenase maturation protein HybF; hybG, hydrogenase maturation factor HybG
    repressor when phosphorylated, site attatcttgcTTTAATTAATTACACtaatgcttct at -57.0 from the transcription start; weak evidence (a person inferred or reviewed a computer inference of sequence function based on similarity to a consensus sequence.; gene expression analysis). PMID 10537212
- lldPRD (promoter lldPp, sigma70): lldP, lactate/glycolate:H+ symporter LldP; lldR, DNA-binding transcriptional dual regulator LldR; lldD, L-lactate dehydrogenase
    repressor when phosphorylated, site gttgccaataCATAACATTTAGTTAaccattcatt at -18.0 from the transcription start; confirmed evidence (automated inference based on similarity to consensus sequences; a person inferred or reviewed a computer inference of sequence function based on similarity to a consensus sequence.; binding of purified proteins; gene expression analysis; high-throughput genomic selex-chip evidence). PMID 14711822, 16980446, 8892825, 30225374
    repressor when phosphorylated, site cattcattgtCATTATCCCTACACAacacaattgg at 10.0 from the transcription start; strong evidence (binding of purified proteins; gene expression analysis; high-throughput genomic selex-chip evidence). PMID 14711822, 16980446, 30225374, 8892825
- tpx (promoter tpxp, sigma70): tpx, lipid hydroperoxide peroxidase
    repressor when phosphorylated, site cgtttgctgtGTTATTGACAGTTAGcataaactag at -22.0 from the transcription start; weak evidence (a person inferred or reviewed a computer inference of sequence function based on similarity to a consensus sequence.; gene expression analysis). PMID 10794600
- focA-pflB (promoter focAp1, sigma70): focA, formate channel FocA; pflB, pyruvate formate-lyase
    activator when phosphorylated, site ataatgctttGTTAGTATCTCGTCGccgacttaat at -6.0 from the transcription start; weak evidence (a person inferred or reviewed a computer inference of sequence function based on similarity to a consensus sequence.; gene expression analysis). PMID 7665524, 15988767, 1592804, 7565118, 7934836, 8376324
    activator when phosphorylated, site tataaggttaAATATCGGTAATTTGtatttaataa at -251.0 from the transcription start; strong evidence (automated inference based on sequence pattern discovery; high-throughput chip-chip evidence; a person inferred or reviewed a computer inference of sequence function based on similarity to a consensus sequence.; high-throughput expression microarray evidence; gene expression analysis; high-throughput genomic selex-chip evidence). PMID 24699140, 7665524, 30225374, 15988767, 1592804, 7565118, 7934836, 8376324
    activator when phosphorylated, site tttatttttaTTTGGATAATCAAATatttactccg at -114.0 from the transcription start; confirmed evidence (automated inference based on sequence pattern discovery; high-throughput chip-chip evidence; binding of purified proteins; a person inferred or reviewed a computer inference of sequence function based on similarity to a consensus sequence.; high-throughput expression microarray evidence; gene expression analysis). PMID 1592804, 24699140, 7565118, 7665524, 7934836, 8376324
- focA-pflB (promoter focAp2, sigma70): focA, formate channel FocA; pflB, pyruvate formate-lyase
    activator when phosphorylated, site ataatgctttGTTAGTATCTCGTCGccgacttaat at 5.0 from the transcription start; weak evidence (a person inferred or reviewed a computer inference of sequence function based on similarity to a consensus sequence.; gene expression analysis). PMID 7665524, 15988767, 1592804, 7565118, 7934836, 8376324
- moeAB (promoter moeAp, sigma70): moeA, molybdopterin molybdotransferase; moeB, molybdopterin synthase adenylyltransferase
    activator when phosphorylated, site tggttcgccaCTTTTGCTATAAATAtcagaatttt at -137.0 from the transcription start; strong evidence (binding of purified proteins; gene expression analysis). PMID 11357510, 38193660
- dctA (promoter dctAp, sigma70): dctA, C4 dicarboxylate/orotate:H+ symporter
    repressor when phosphorylated; weak evidence (gene expression analysis). PMID 10482502
- rhaT (promoter rhaTp, sigma70): rhaT, rhamnose/lyxose:H+ symporter
    repressor when phosphorylated, site aaatgatattGAAAATGATTATCAAtgccgtactt at -156.0 from the transcription start; weak evidence (automated inference based on similarity to consensus sequences; gene expression analysis). PMID 14711822
    repressor when phosphorylated, site gtaagcagttGGTTCATTATAGTTAattaaatgat at -184.0 from the transcription start; weak evidence (automated inference based on similarity to consensus sequences; gene expression analysis). PMID 14711822
    repressor when phosphorylated, site gttcattataGTTAATTAAATGATAttgaaaatga at -173.0 from the transcription start; weak evidence (automated inference based on similarity to consensus sequences; gene expression analysis). PMID 14711822
- fadE (promoter fadEp): fadE, acyl-CoA dehydrogenase
    repressor when phosphorylated, site gctttgttgtAATTATATTGTAAACatattgctaa at 15.0 from the transcription start; confirmed evidence (automated inference based on similarity to consensus sequences; binding of purified proteins; automated inference based on sequence pattern discovery; high-throughput chip-chip evidence; gene expression analysis; high-throughput expression microarray evidence; high-throughput genomic selex-chip evidence). PMID 16849788, 24699140, 30225374
- betIBA (promoter betIp, sigma70): betI, DNA-binding transcriptional repressor BetI; betB, betaine aldehyde dehydrogenase; betA, choline dehydrogenase
    repressor when phosphorylated, site tcaataaccgCTTTAATAGATAAACaccgctgatg at -6.0 from the transcription start; weak evidence (binding of cellular extracts; high-throughput genomic selex-chip evidence). PMID 8626294, 8892825, 30225374
    repressor when phosphorylated, site cactgttattGTTACTATTTAAAATcaaattcgta at -74.0 from the transcription start; strong evidence (binding of cellular extracts; gene expression analysis; high-throughput genomic selex-chip evidence). PMID 30225374, 8626294
- betT (promoter betTp, sigma70): betT, choline:H+ symporter
    repressor when phosphorylated, site tacgaatttgATTTTAAATAGTAACaataacagtg at 15.0 from the transcription start; strong evidence (binding of cellular extracts; gene expression analysis; high-throughput genomic selex-chip evidence). PMID 8626294, 30225374
    repressor when phosphorylated, site tgtcttaattGTTACGAATTTGATTttaaatagta at 3.0 from the transcription start; strong evidence (binding of cellular extracts; gene expression analysis; high-throughput genomic selex-chip evidence). PMID 8892825, 30225374, 8626294
- appCBA-yccB (promoter appCp, sigma70): appC, cytochrome bd-II subunit 1; appB, cytochrome bd-II subunit 2; appX, cytochrome bd-II accessory subunit AppX; appA, periplasmic phosphoanhydride phosphatase/multiple inositol-polyphosphate phosphatase
    activator when phosphorylated; weak evidence (gene expression analysis). PMID 8626281
- cydAB (promoter cydAp1, sigma70): cydA, cytochrome bd-I subunit 1; cydB, cytochrome bd-I subunit 2
    activator when phosphorylated, site ccctgggtgaGTTAATTATAATATAattataagtt at -315.0 from the transcription start; strong evidence (automated inference based on similarity to consensus sequences; gene expression analysis; high-throughput genomic selex-chip evidence). PMID 14711822, 16140031, 16980446, 33318202, 30225374, 8824175
    activator when phosphorylated, site ttaattataaTATAATTATAAGTTAactaaatgtt at -304.0 from the transcription start; strong evidence (automated inference based on similarity to consensus sequences; gene expression analysis; high-throughput genomic selex-chip evidence). PMID 14711822, 16140031, 16980446, 33318202, 30225374, 8824175
    activator when phosphorylated, site ataattataaGTTAACTAAATGTTAatattggcgg at -293.0 from the transcription start; confirmed evidence (automated inference based on similarity to consensus sequences; binding of purified proteins; gene expression analysis; high-throughput genomic selex-chip evidence). PMID 1315704, 14711822, 16140031, 16980446, 33318202, 8892825, 9302022, 30225374, 8824175
    activator when phosphorylated, site ggatcaatttGAGTTTTTATTAACAtgtttgcaac at 135.0 from the transcription start; weak evidence (automated inference based on similarity to consensus sequences; gene expression analysis). PMID 14711822, 16140031, 16980446, 33318202, 8824175
    activator when phosphorylated, site aagttaccttATTGAAACATGATTAacataatttg at -84.0 from the transcription start; strong evidence (a person inferred or reviewed a computer inference of sequence function based on similarity to a consensus sequence.; binding of cellular extracts; gene expression analysis). PMID 14711822, 16140031, 16980446, 33318202, 1315704, 8892825, 9302022, 8824175
